Pathway figure: Graphical abstract for pMSCs alleviation of LPS-induced ALI
Paper: Placental mesenchymal stem cells suppress inflammation and promote M2-like macrophage polarization through the IL-10/STAT3/NLRP3 axis in acute lung injury. Zhihao Nie, et al. Front Immunol. 2024;15(NA). PMC11604576, F8

Caption: Graphical abstract for pMSCs alleviation of LPS-induced ALI. The possible mechanisms by which pMSCs activate downstream STAT3 signaling pathway by secreting IL-10 to alleviate LPS-induced ALI
